Organism: Acidovorax sp. (strain JS42)

Sub-pathway: pyridoxal 5'-phosphate from pyridoxamine 5'-phosphate
Step 1 of 1: Pyridoxine/pyridoxamine 5'-phosphate oxidase, gene pdxH (Ajs_2058), UniProt A1W7K9, EC 1.4.3.5
  pyridoxamine 5'-phosphate + O2 + H2O = pyridoxal 5'-phosphate + H2O2 + NH4(+) [RHEA:15817]
  pyridoxine 5'-phosphate + O2 = pyridoxal 5'-phosphate + H2O2 [RHEA:15149]
  Cofactors: FMN
  Function: Catalyzes the oxidation of either pyridoxine 5'-phosphate (PNP) or pyridoxamine 5'-phosphate (PMP) into pyridoxal 5'-phosphate (PLP).
  Evidence for the pathway: by sequence model

Sub-pathway: pyridoxal 5'-phosphate from pyridoxine 5'-phosphate
Step 1 of 1: Pyridoxine/pyridoxamine 5'-phosphate oxidase, gene pdxH (Ajs_2058), UniProt A1W7K9, EC 1.4.3.5
  pyridoxamine 5'-phosphate + O2 + H2O = pyridoxal 5'-phosphate + H2O2 + NH4(+) [RHEA:15817]
  pyridoxine 5'-phosphate + O2 = pyridoxal 5'-phosphate + H2O2 [RHEA:15149]
  Cofactors: FMN
  Function: Catalyzes the oxidation of either pyridoxine 5'-phosphate (PNP) or pyridoxamine 5'-phosphate (PMP) into pyridoxal 5'-phosphate (PLP).
  Evidence for the pathway: by sequence model

Pathway: pyridoxal 5'-phosphate salvage (cofactor metabolism) in Acidovorax sp. (strain JS42).
